Organism: Homo sapiens
Cofactors: Pyridoxal 5'-phosphate
EC: 2.6.1.2
Copies in the complex: 2

Function
Catalyzes the reversible transamination between alanine and 2-oxoglutarate to form pyruvate and glutamate.

Reactions catalysed
L-Alanine + Oxoglutaric acid <=> L-Glutamic acid + Pyruvic acid

Enzyme or complex: Alanine aminotransferase 2 (GPT2, UniProt Q8TD30)